mitiperstat
Type: synthetic organic

Targets:
myeloperoxidase [MPO] (inhibitor, inhibition; pIC50 9.1; human; PMID 30618054)
myeloperoxidase [MPO] (inhibitor, irreversible inhibition; pIC50 8.8; human; PMID 36005476)
thyroid peroxidase [TPO] (inhibitor, inhibition; pIC50 6.2; human; PMID 36005476)